TPP regulon
Haemophilus influenzae Rd KW20, RegPrecise 3

Biological process: Thiamine biosynthesis
Effector: Thiamine pyrophosphate
Regulator family: RF00059
Regulog: TPP - Pasteurellales
Regulator type: RNA regulatory element
Size: 11 genes in 3 operons
Method: comparative genomics reconstruction; positions are relative to the first gene's start codon

Regulated operons:
- thiB-thiP-thiQ. Element: AAGCCTAGTCGGGGT... at -139 (score 57.9). Genes: thiB (HI1019): Thiamin ABC transporter, substrate-binding component; thiP (HI1020): Thiamin ABC transporter, transmembrane component; thiQ (HI1021): Thiamin ABC transporter, ATPase component.
- thiM-thiD-thiE-thiU. Element: ACTTTTAGTCGGGGT... at -211 (score 55). Genes: thiM (HI0415): Hydroxyethylthiazole kinase (EC 2.7.1.50); thiD (HI0416): Phosphomethylpyrimidine kinase (EC 2.7.4.7); thiE (HI0417): Thiamin-phosphate pyrophosphorylase (EC 2.5.1.3); thiU (HI0418): Predicted thiazole transporter ThiU.
- thiZ-thiX-thiY-tenA. Element: GTTTTTAGTCGGGGT... at -161 (score 55.8). Genes: thiZ (HI0354): Hydroxymethylpyrimidine ABC transporter, ATPase component; thiX (HI0355): Hydroxymethylpyrimidine ABC transporter, transmembrane component; thiY (HI0357): Hydroxymethylpyrimidine ABC transporter, substrate-binding component; tenA (HI0358): Thiaminase II (EC 3.5.99.2).
